Chorismate biosynthesis in Burkholderia pseudomallei (strain 668)

Class: Metabolic intermediate biosynthesis

Sub-pathway: chorismate from D-erythrose 4-phosphate and phosphoenolpyruvate
Step 2 of 7: 3-dehydroquinate synthase, gene aroB (BURPS668_3699), UniProt A3NED2, EC 4.2.3.4
  7-phospho-2-dehydro-3-deoxy-D-arabino-heptonate = 3-dehydroquinate + phosphate [RHEA:21968]
  Cofactors: Co(2+), Zn(2+), NAD(+)
  Location: Cytoplasm
  Evidence for the pathway: by sequence model
Step 7 of 7: Chorismate synthase, gene aroC (BURPS668_1689), UniProt A3N8Q9, EC 4.2.3.5
  5-O-(1-carboxyvinyl)-3-phosphoshikimate = chorismate + phosphate [RHEA:21020]
  Cofactors: FMNH2
  Evidence for the pathway: by sequence model
